Caption: Proposed Se metabolic pathway in Anaerobacillus sp. strain HL2
Paper: Genomic Insights into Selenate Reduction by Anaerobacillus Species. Qidong Wang, et al. Microorganisms. 2025 Mar;13(3). PMC11944866, F5
Pathway figure: Proposed Se metabolic pathway in Anaerobacillus sp
